Pathway figure: The role of the interplay of PTI and ETI in rhizobial symbiotic signaling during early legume–rhizobium interactions
Paper: Coordination of PTI and ETI in legume–rhizobium mutualism. Yanjun Li, et al. aBIOTECH. 2026 Jun;7(2). PMC13092741, F3

Caption: Model of the role of the interplay of PTI and ETI in rhizobial symbiotic signaling during early legume–rhizobium interactions. During these interactions, cell surface LysM-type receptors recognize Nod factors and dampen PTI (including ROS and SA accumulation) while activating the symbiotic signaling pathway. Rhizobial effectors are delivered into the host cell where they are recognized by intracellular R proteins, activating ETI and localized ROS bursts. Importantly, rhizobial effectors can target legume Nod factor receptors, thereby facilitating symbiotic signaling and promoting nodulation. Host immunity-related proteins such as MtNAD1 and MtDNF2 are essential for nodulation, symbiosome development, and nitrogen fixation in Medicago. Key transcription factors in symbiotic pathways (e.g., ERN1, NIN, and others) concurrently inhibit defense genes and fine-tune phytohormone-related responses. In summary, effector–host protein interactions balance immune suppression with the activation of symbiotic programs, ensuring successful colonization while preventing inappropriate defense activation
